Pathway: Glycan metabolism
Organism: Homo sapiens (Human)

Class: Glycan metabolism

Member: Carbohydrate sulfotransferase 1, gene CHST1, UniProt O43916, EC 2.8.2.21
  3'-phosphoadenylyl sulfate + keratan = adenosine 3',5'-bisphosphate + keratan 6'-sulfate. PMID:17690104, PMID:9405439
  Location: Golgi apparatus membrane; Single-pass type II membrane protein
  Evidence for the pathway: experimental (PMID:17690104)
